Organism: Homo sapiens
Category: Drug Action

Compounds and other labels in the diagram
Bretylium

Pathway: Bretylium Drug Metabolism Action Pathway (PW145246)